Flufenamic Acid
Canis lupus familiaris, Comparative Toxicogenomics Database, MeSH D005439

Flufenamic Acid results in decreased activity of protein:
- DHRS4 (PMID 17827741)
